an ultra-long-chain fatty acyl-CoA (cpd44709) in ModelSEED biochemistry

formula C48H83N7O17P3RS, charge -4; SMILES *CCCCCCCCCCCCCCCCCCCCCCCCCCC(=O)SCCNC(=O)CCNC(=O)[C@H](O)C(C)(C)COP(=O)([O-])OP(=O)([O-])OC[C@H]1O[C@@H](n2cnc3c(N)ncnc32)[C@H](O)[C@@H]1OP(=O)([O-])[O-]

Synonyms: an ultra-long-chain acyl-CoA; an ultra-long-chain fatty acyl-coenzyme A

MetaCyc Ultra-Long-Chain-Acyl-CoAs

Consumed in:
- Sphingoids + an ultra-long-chain fatty acyl-CoA <=> CoA + H+ + an ultra-long-chain ceramide (rxn59753)
- H2O + an ultra-long-chain fatty acyl-CoA <=> CoA + H+ + an ultra-long-chain fatty acid (rxn60357)